Organism: Psychromonas ingrahamii (strain DSM 17664 / CCUG 51855 / 37)

Member: GTP 3',8-cyclase, gene moaA (Ping_2177), UniProt A1SWQ3, EC 4.1.99.22
  GTP + AH2 + S-adenosyl-L-methionine = (8S)-3',8-cyclo-7,8-dihydroguanosine 5'-triphosphate + 5'-deoxyadenosine + L-methionine + A + H(+) [RHEA:49576]
  Cofactors: [4Fe-4S] cluster
  Evidence for the pathway: by sequence model
Member: Cyclic pyranopterin monophosphate synthase, gene moaC (Ping_2169), UniProt A1SWP5, EC 4.6.1.17
  (8S)-3',8-cyclo-7,8-dihydroguanosine 5'-triphosphate = cyclic pyranopterin phosphate + diphosphate [RHEA:49580]
  Evidence for the pathway: by sequence model

Pathway: molybdopterin biosynthesis (cofactor biosynthesis) in Psychromonas ingrahamii (strain DSM 17664 / CCUG 51855 / 37).
